Pathway figure: Network diagram of key metabolites in purine metabolism and pyrimidine metabolism pathways of B
Paper: Purine Metabolism and Pyrimidine Metabolism Alteration Is a Potential Mechanism of BDE-47-Induced Apoptosis in Marine Rotifer Brachionus plicatilis. Sai Cao, et al. Int J Mol Sci. 2023 Aug;24(16). PMC10454229, F3
Automatic matches of the figure's words to Homo sapiens gene names (unchecked): PTPN5, GNAS, GNAL, EMP1, MATN1, APRT, MFAP1, IMPA1, BRAP, EMP2, NT5C2

Caption: Network diagram of key metabolites in purine metabolism and pyrimidine metabolism pathways of B. plicatilis based on metabolomics analysis. The squares represent the changes of each metabolite in the low (0.02 mg/L, abbreviated as L), medium (0.1 mg/L, abbreviated as M), and high (0.5 mg/L, abbreviated as H) concentration group compared with the control group. GS: glutamine synthetase; XOD: xanthine oxidase
